RHEA:28330: inosine/xanthosine triphosphatase

Enzyme classification: EC 3.6.1.73, inosine/xanthosine triphosphatase
Equation: ITP + H2O = IDP + phosphate + H(+)
Left side:
- ITP [ITP(4−)]: CHEBI:61402; formula C10H11N4O14P3, charge -4; SMILES O=c1[nH]cnc2c1ncn2[C@@H]1O[C@H](COP(=O)([O-])OP(=O)([O-])OP(=O)([O-])[O-])[C@@H](O)[C@H]1O
- H2O [water]: CHEBI:15377; formula H2O, charge 0; SMILES O
Right side:
- IDP [IDP(3−)]: CHEBI:58280; formula C10H11N4O11P2, charge -3; SMILES O=c1[nH]cnc2c1ncn2[C@@H]1O[C@H](COP(=O)([O-])OP(=O)([O-])[O-])[C@@H](O)[C@H]1O
- phosphate [hydrogenphosphate]: CHEBI:43474; formula HO4P, charge -2; SMILES O=P([O-])([O-])O
- H(+) [hydron]: CHEBI:15378; formula H, charge 1; SMILES [H+]
Reaction SMILES (left to right): O=C1NC=NC2=C1N=CN2[C@@H]1O[C@H](COP(=O)([O-])OP(=O)([O-])OP(=O)([O-])[O-])[C@@H](O)[C@H]1O.[H]O[H]>>O=C1NC=NC2=C1N=CN2[C@@H]1O[C@H](COP(=O)([O-])OP(=O)([O-])[O-])[C@@H](O)[C@H]1O.O=P([O-])([O-])O.[H+]
Status: approved, chemically balanced.
Gene Ontology function: GO:0103023 ITPase activity
Cross-references: EcoCyc RXN0-5073; MetaCyc RXN0-5073; KEGG R00719
Comment: RHEA:28330 part of RHEA:77735
Specific form of: a ribonucleoside 5'-triphosphate + H2O = a ribonucleoside 5'-diphosphate + phosphate + H(+) (RHEA:23680)

Enzymes curated in Swiss-Prot (97 proteins, 93 organisms):
- Escherichia coli (strain K12): yjjX, Inosine/xanthosine triphosphatase (P39411; experimental; PMID:16216582)
- Homo sapiens (Human): ENTPD3, Ectonucleoside triphosphate diphosphohydrolase 3 (O75355; physiological direction left-to-right; experimental; PMID:10231536, PMID:11300774); ENTPD1, Ectonucleoside triphosphate diphosphohydrolase 1 (P49961; physiological direction left-to-right; experimental; PMID:8529670); ENTPD2, Ectonucleoside triphosphate diphosphohydrolase 2 (Q9Y5L3; physiological direction left-to-right; experimental; PMID:10510450)
- Rattus norvegicus (Rat): Entpd2, Ectonucleoside triphosphate diphosphohydrolase 2 (O35795; physiological direction left-to-right; experimental; PMID:10231370, PMID:15362980); Entpd1, Ectonucleoside triphosphate diphosphohydrolase 1 (P97687; physiological direction left-to-right; experimental; PMID:22100451)
- Aeropyrum pernix (strain ATCC 700893 / DSM 11879 / JCM 9820 / NBRC 100138 / K1): APE_0788.1, Probable inosine/xanthosine triphosphatase (Q9YDY1; by sequence model)
- Aliivibrio fischeri (strain ATCC 700601 / ES114) (Vibrio fischeri): VF_0560, Inosine/xanthosine triphosphatase (Q5E7E1; by sequence model)
- Aliivibrio fischeri (strain MJ11) (Vibrio fischeri): VFMJ11_0572, Inosine/xanthosine triphosphatase (B5FAQ4; by sequence model)
- Archaeoglobus fulgidus (strain ATCC 49558 / DSM 4304 / JCM 9628 / NBRC 100126 / VC-16): AF_0901, Probable inosine/xanthosine triphosphatase (O29361; by sequence model)
- Bos taurus (Bovine): ENTPD1, Ectonucleoside triphosphate diphosphohydrolase 1 (O18956; physiological direction left-to-right; by similarity)
- Caldivirga maquilingensis (strain ATCC 700844 / DSM 13496 / JCM 10307 / IC-167): Cmaq_0122, Probable inosine/xanthosine triphosphatase (A8MA42; by sequence model)
- Citrobacter koseri (strain ATCC BAA-895 / CDC 4225-83 / SGSC4696): CKO_03392, Inosine/xanthosine triphosphatase (A8ALW2; by sequence model)
- Cronobacter sakazakii (strain ATCC BAA-894) (Enterobacter sakazakii): ESA_03344, Inosine/xanthosine triphosphatase (A7MIJ1; by sequence model)
- Enterobacter cloacae: Inosine/xanthosine triphosphatase (P39431; by similarity)
- Enterobacter sp. (strain 638): Ent638_0555, Inosine/xanthosine triphosphatase (A4W6B2; by sequence model)
- Erwinia tasmaniensis (strain DSM 17950 / CFBP 7177 / CIP 109463 / NCPPB 4357 / Et1/99): ETA_06920, Inosine/xanthosine triphosphatase (B2VH10; by sequence model)
- Escherichia coli (strain 55989 / EAEC): yjjX, Inosine/xanthosine triphosphatase (B7LEP0; by sequence model)
- Escherichia coli (strain ATCC 8739 / DSM 1576 / NBRC 3972 / NCIMB 8545 / WDCM 00012 / Crooks): yjjX, Inosine/xanthosine triphosphatase (B1IS25; by sequence model)
- Escherichia coli (strain K12 / DH10B): yjjX, Inosine/xanthosine triphosphatase (B1XFK4; by sequence model)
- Escherichia coli (strain K12 / MC4100 / BW2952): yjjX, Inosine/xanthosine triphosphatase (C4ZT76; by sequence model)
- Escherichia coli (strain SE11): yjjX, Inosine/xanthosine triphosphatase (B6I6P2; by sequence model)
- Escherichia coli O127:H6 (strain E2348/69 / EPEC): yjjX, Inosine/xanthosine triphosphatase (B7UR24; by sequence model)
- Escherichia coli O157:H7: yjjX, Inosine/xanthosine triphosphatase (Q8XB14; by sequence model)
- Escherichia coli O45:K1 (strain S88 / ExPEC): yjjX, Inosine/xanthosine triphosphatase (B7MNK3; by sequence model)
- Escherichia coli O6:H1 (strain CFT073 / ATCC 700928 / UPEC): yjjX, Inosine/xanthosine triphosphatase (Q8FA41; by sequence model)
- Gallus gallus (Chicken): ENTPD2, Ectonucleoside triphosphate diphosphohydrolase 2 (P79784; physiological direction left-to-right; by similarity)
- Halalkalibacterium halodurans (strain ATCC BAA-125 / DSM 18197 / FERM 7344 / JCM 9153 / C-125) (Bacillus halodurans): BH3256, Probable inosine/xanthosine triphosphatase (Q9K7V3; by sequence model)
- Klebsiella aerogenes (Enterobacter aerogenes): Inosine/xanthosine triphosphatase (P39430; by similarity)
- Klebsiella pneumoniae subsp. pneumoniae (strain ATCC 700721 / MGH 78578): KPN78578_47680, Inosine/xanthosine triphosphatase (A6TI08; by sequence model)
- Klebsiella variicola (strain 342) (Klebsiella pneumoniae): KPK_4766, Inosine/xanthosine triphosphatase (B5Y265; by sequence model)
- Korarchaeum cryptofilum (strain OPF8): Kcr_1102, Probable inosine/xanthosine triphosphatase (B1L5W9; by sequence model)
- Methanocaldococcus jannaschii (strain ATCC 43067 / DSM 2661 / JAL-1 / JCM 10045 / NBRC 100440) (Methanococcus jannaschii): MJ0261, Probable inosine/xanthosine triphosphatase (Q57709; by sequence model)
- Methanocella arvoryzae (strain DSM 22066 / NBRC 105507 / MRE50): UNCMA_17840, Probable inosine/xanthosine triphosphatase (Q0W5C7; by sequence model)
- Methanopyrus kandleri (strain AV19 / DSM 6324 / JCM 9639 / NBRC 100938): MK1503, Probable inosine/xanthosine triphosphatase (Q8TV89; by sequence model)
- Methanothermobacter thermautotrophicus (strain ATCC 29096 / DSM 1053 / JCM 10044 / NBRC 100330 / Delta H) (Methanobacterium thermoautotrophicum): MTH_1897, Probable inosine/xanthosine triphosphatase (O27919; by sequence model)
- Mus musculus (Mouse): Entpd2, Ectonucleoside triphosphate diphosphohydrolase 2 (O55026; physiological direction left-to-right; by similarity); Entpd1, Ectonucleoside triphosphate diphosphohydrolase 1 (P55772; physiological direction left-to-right; by similarity)
- Oceanobacillus iheyensis (strain DSM 14371 / CIP 107618 / JCM 11309 / KCTC 3954 / HTE831): OB2237, Probable inosine/xanthosine triphosphatase (Q8EP79; by sequence model)
- Pectobacterium atrosepticum (strain SCRI 1043 / ATCC BAA-672) (Erwinia carotovora subsp. atroseptica): ECA3898, Inosine/xanthosine triphosphatase (Q6D0A1; by sequence model)
- Pectobacterium carotovorum subsp. carotovorum (strain PC1): PC1_3675, Inosine/xanthosine triphosphatase (C6DF26; by sequence model)
- Photobacterium profundum (strain SS9): PBPRA0643, Inosine/xanthosine triphosphatase (Q6LUG1; by sequence model)
- Photorhabdus laumondii subsp. laumondii (strain DSM 15139 / CIP 105565 / TT01) (Photorhabdus luminescens subsp. laumondii): plu0558, Inosine/xanthosine triphosphatase (Q7N901; by sequence model)
- Proteus mirabilis (strain HI4320): PMI3715, Inosine/xanthosine triphosphatase (B4EY51; by sequence model)
- Pyrobaculum aerophilum (strain ATCC 51768 / DSM 7523 / JCM 9630 / CIP 104966 / NBRC 100827 / IM2): PAE2808, Probable inosine/xanthosine triphosphatase (Q8ZUF6; by sequence model)
- Pyrobaculum arsenaticum (strain DSM 13514 / JCM 11321 / PZ6): Pars_0872, Probable inosine/xanthosine triphosphatase (A4WJ90; by sequence model)
- Pyrobaculum calidifontis (strain DSM 21063 / JCM 11548 / VA1): Pcal_1315, Probable inosine/xanthosine triphosphatase (A3MVS2; by sequence model)
- Pyrobaculum islandicum (strain DSM 4184 / JCM 9189 / GEO3): Pisl_1392, Probable inosine/xanthosine triphosphatase (A1RUC0; by sequence model)
- Pyrobaculum neutrophilum (strain DSM 2338 / JCM 9278 / NBRC 100436 / V24Sta) (Thermoproteus neutrophilus): Tneu_1859, Probable inosine/xanthosine triphosphatase (B1YBH2; by sequence model)
- Saccharolobus islandicus (strain L.S.2.15 / Lassen #1) (Sulfolobus islandicus): LS215_0048, Probable inosine/xanthosine triphosphatase (C3MJC4; by sequence model)
- Saccharolobus islandicus (strain M.14.25 / Kamchatka #1) (Sulfolobus islandicus): M1425_0048, Probable inosine/xanthosine triphosphatase (C3MTQ6; by sequence model)
- Saccharolobus islandicus (strain M.16.27) (Sulfolobus islandicus): M1627_0048, Probable inosine/xanthosine triphosphatase (C3N0B6; by sequence model)
- Saccharolobus islandicus (strain M.16.4 / Kamchatka #3) (Sulfolobus islandicus): M164_0048, Probable inosine/xanthosine triphosphatase (C4KJG4; by sequence model)
- Saccharolobus islandicus (strain Y.G.57.14 / Yellowstone #1) (Sulfolobus islandicus): YG5714_0048, Probable inosine/xanthosine triphosphatase (C3N7X4; by sequence model)
- Saccharolobus islandicus (strain Y.N.15.51 / Yellowstone #2) (Sulfolobus islandicus): YN1551_0048, Probable inosine/xanthosine triphosphatase (C3NJ80; by sequence model)
- Saccharolobus solfataricus (strain ATCC 35092 / DSM 1617 / JCM 11322 / P2) (Sulfolobus solfataricus): SSO2230, Probable inosine/xanthosine triphosphatase (Q97WI6; by sequence model)
- Salmonella agona (strain SL483): yjjX, Inosine/xanthosine triphosphatase (B5F542; by sequence model)
- Salmonella arizonae (strain ATCC BAA-731 / CDC346-86 / RSK2980): yjjX, Inosine/xanthosine triphosphatase (A9MR95; by sequence model)
- Salmonella choleraesuis (strain SC-B67): yjjX, Inosine/xanthosine triphosphatase (Q57G27; by sequence model)
- Salmonella dublin (strain CT_02021853): yjjX, Inosine/xanthosine triphosphatase (B5FTD8; by sequence model)
- Salmonella enteritidis PT4 (strain P125109): yjjX, Inosine/xanthosine triphosphatase (B5R3B6; by sequence model)
- Salmonella gallinarum (strain 287/91 / NCTC 13346): yjjX, Inosine/xanthosine triphosphatase (B5R9W2; by sequence model)
- Salmonella heidelberg (strain SL476): yjjX, Inosine/xanthosine triphosphatase (B4TH17; by sequence model)
- Salmonella newport (strain SL254): yjjX, Inosine/xanthosine triphosphatase (B4T4I8; by sequence model)
- Salmonella paratyphi A (strain AKU_12601): yjjX, Inosine/xanthosine triphosphatase (B5BAL0; by sequence model)
- Salmonella paratyphi A (strain ATCC 9150 / SARB42): yjjX, Inosine/xanthosine triphosphatase (Q5PK30; by sequence model)
- Salmonella paratyphi B (strain ATCC BAA-1250 / SPB7): yjjX, Inosine/xanthosine triphosphatase (A9N7F4; by sequence model)
- Salmonella paratyphi C (strain RKS4594): yjjX, Inosine/xanthosine triphosphatase (C0Q8F4; by sequence model)
- Salmonella schwarzengrund (strain CVM19633): yjjX, Inosine/xanthosine triphosphatase (B4TU54; by sequence model)
- Salmonella typhimurium (strain LT2 / SGSC1412 / ATCC 700720): yjjX, Inosine/xanthosine triphosphatase (P39432; by sequence model)
- Serratia proteamaculans (strain 568): Spro_0677, Inosine/xanthosine triphosphatase (A8G9J3; by sequence model)
- Shewanella baltica (strain OS185): Shew185_3554, Inosine/xanthosine triphosphatase (A6WS92; by sequence model)
- Shewanella baltica (strain OS195): Sbal195_3676, Inosine/xanthosine triphosphatase (A9L1P1; by sequence model)
- Shewanella oneidensis (strain ATCC 700550 / JCM 31522 / CIP 106686 / LMG 19005 / NCIMB 14063 / MR-1): SO_0917, Inosine/xanthosine triphosphatase (Q8EIC6; by sequence model)
- Shewanella sp. (strain ANA-3): Shewana3_3367, Inosine/xanthosine triphosphatase (A0L0M2; by sequence model)
- Shewanella sp. (strain MR-4): Shewmr4_0759, Inosine/xanthosine triphosphatase (Q0HM78; by sequence model)
- Shewanella sp. (strain MR-7): Shewmr7_3264, Inosine/xanthosine triphosphatase (Q0HRK8; by sequence model)
- Sulfurisphaera tokodaii (strain DSM 16993 / JCM 10545 / NBRC 100140 / 7) (Sulfolobus tokodaii): STK_21250, Probable inosine/xanthosine triphosphatase (Q96YP8; by sequence model)
- Sus scrofa (Pig): ENTPD1, Ectonucleoside triphosphate diphosphohydrolase 1 (Q9MYU4; physiological direction left-to-right; by similarity)
- Thermococcus kodakarensis (strain ATCC BAA-918 / JCM 12380 / KOD1) (Pyrococcus kodakaraensis (strain KOD1)): TK1747, Probable inosine/xanthosine triphosphatase (Q5JJ32; by sequence model)
- Thermoplasma acidophilum (strain ATCC 25905 / DSM 1728 / JCM 9062 / NBRC 15155 / AMRC-C165): coaD, Bifunctional phosphopantetheine adenylyltransferase/NTP phosphatase (Q9HIY2; by similarity)
- Thermoplasma volcanium (strain ATCC 51530 / DSM 4299 / JCM 9571 / NBRC 15438 / GSS1): coaD, Bifunctional phosphopantetheine adenylyltransferase/NTP phosphatase (Q97BQ0; by similarity)
- Vibrio cholerae serotype O1 (strain ATCC 39315 / El Tor Inaba N16961): VC_0702, Inosine/xanthosine triphosphatase (Q9KU27; by sequence model)
- Vibrio cholerae serotype O1 (strain M66-2): VCM66_0660, Inosine/xanthosine triphosphatase (C3LSV6; by sequence model)
- Vibrio parahaemolyticus serotype O3:K6 (strain RIMD 2210633): VP0554, Inosine/xanthosine triphosphatase (Q87S70; by sequence model)
- Vibrio vulnificus (strain CMCP6): VV1_0488, Inosine/xanthosine triphosphatase (Q8DEU6; by sequence model)
- Vibrio vulnificus (strain YJ016): VV0708, Inosine/xanthosine triphosphatase (Q7MNK7; by sequence model)
- Yersinia enterocolitica serotype O:8 / biotype 1B (strain NCTC 13174 / 8081): YE0591, Inosine/xanthosine triphosphatase (A1JJB7; by sequence model)
- Yersinia pestis: YPO0454, Inosine/xanthosine triphosphatase (Q8ZIP1; by sequence model)
- Yersinia pestis (strain Pestoides F): YPDSF_3180, Inosine/xanthosine triphosphatase (A4TQH6; by sequence model)
- Yersinia pestis bv. Antiqua (strain Angola): YpAngola_A0816, Inosine/xanthosine triphosphatase (A9R033; by sequence model)
- Yersinia pestis bv. Antiqua (strain Antiqua): YPA_4045, Inosine/xanthosine triphosphatase (Q1C0L6; by sequence model)
- Yersinia pestis bv. Antiqua (strain Nepal516): YPN_0325, Inosine/xanthosine triphosphatase (Q1CMX3; by sequence model)
- Yersinia pseudotuberculosis serotype I (strain IP32953): YPTB0597, Inosine/xanthosine triphosphatase (Q66EU4; by sequence model)
- Yersinia pseudotuberculosis serotype IB (strain PB1/+): YPTS_0619, Inosine/xanthosine triphosphatase (B2K3K4; by sequence model)
- Yersinia pseudotuberculosis serotype O:1b (strain IP 31758): YpsIP31758_3483, Inosine/xanthosine triphosphatase (A7FMF9; by sequence model)
- Yersinia pseudotuberculosis serotype O:3 (strain YPIII): YPK_3611, Inosine/xanthosine triphosphatase (B1JL21; by sequence model)

Literature: PMID:8529670, PMID:16216582
